1-oleoyl-2-acetylglycerol
organism not stated, Comparative Toxicogenomics Database, MeSH C038237

1-oleoyl-2-acetylglycerol results in increased activity of protein:
- TRPC3, TRPC6, TRPC7 (PMID 22031853)
- CKB (PMID 2822142)
- TRPV1 (PMID 18826653)

Interactions in context:
- [1-oleoyl-2-acetylglycerol results in increased activity of TRPC3 protein] which results in increased uptake of Calcium (PMID 23131343)
- Manganese inhibits the reaction [[1-oleoyl-2-acetylglycerol results in increased activity of TRPC3 protein] which results in increased uptake of Calcium] (PMID 23131343)
- [Pyrazoles results in decreased activity of TRPC3 protein] inhibits the reaction [1-oleoyl-2-acetylglycerol results in increased transport of Manganese] (PMID 23131343)
- [1-oleoyl-2-acetylglycerol binds to TRPV1 protein] which results in increased activity of TRPV1 protein (PMID 18826653)
- capsazepine inhibits the reaction [1-oleoyl-2-acetylglycerol results in increased activity of TRPV1 protein] (PMID 18826653)
- nordihydrocapsaicin analog inhibits the reaction [1-oleoyl-2-acetylglycerol results in increased activity of TRPV1 protein] (PMID 18826653)
